DNA adduct formation leading to kidney failure
Homo sapiens pathway, WikiPathways WP5389
Classified as: kidney disease; disease pathway; kidney disease pathway; kidney failure

Adverse Outcome Pathway of DNA adduct formation leading to kidney failure. Stressors of this AOP include cisplatin and carboplatin.

Interactions:
- DNA adduct formation -- [DNA damage response]
- DNA adduct formation -- [DNA repair pathways]
- DNA adduct formation leads to DNA damage
- DNA damage -- [DNA damage response]
- DNA damage -- [DNA repair pathways]
- DNA damage leads to Cell death
- Cell death leads to Inflammation
- Inflammation -- [Type II interferon signaling]
- Inflammation -- [TNF-alpha signaling pathway]
- Inflammation -- [Overview of proinflammatory and profibrotic mediators]
- Inflammation leads to Fibrosis
- Fibrosis leads to Kidney failure
- [Apoptosis] -- Cell death
- [Apoptosis modulation and signaling] -- Cell death
- [Collagen biosynthesis and modifying enzymes] -- Fibrosis

Linked pathways: DNA damage response; DNA repair pathways; Apoptosis; Apoptosis modulation and signaling; Collagen biosynthesis and modifying enzymes; Overview of proinflammatory and profibrotic mediators; Type II interferon signaling; TNF-alpha signaling pathway